Usp5: innate immunity interactions
Curated in InnateDB. Organism: Mus musculus.

Eed interacts with Usp5 (physical association). coimmunoprecipitation, stem cell, embryo, PMID 24457600; affinity chromatography technology, PMID 24457600